Pathway figure: Role of FXR in the suppression of CYP7A1
Paper: Definition of a novel growth factor-dependent signal cascade for the  suppression of bile acid biosynthesis. Jason A. Holt, et al. Genes Dev. 2003 Jul 1;17(13):1581-1591. PMC196131, F6

Caption: Role of FXR in the suppression of CYP7A1. Activation of FXR by bile acids leads to induction of the FGF-19 gene. FGF-19 is secreted fromthe hepatocyte and can signal to other hepatocytes through its cell-surface receptor FGFR4. This results in suppression of CYP7A1 expression through a JNK-dependent signaling cascade. FXR can also activate expression of the SHP gene, which can directly suppress the CYP7A1 gene through an interaction with LRH-1 (; ). SHP itself may be a component of the JNK-signaling pathway ().
